MNXR112574: 2,4-dichloro-3-oxoadipate:NAD+ oxidoreductase

Reaction: 2 NADH (MNXM10) + 2,3,5-trichloromaleylacetic acid (MNXM8039) = H(+) (MNXM1) + 2,4-dichloro-3-oxoadipate(2-) (MNXM34512) + chloride (MNXM735978) + 2 NAD(+) (MNXM8)
Mass and charge balanced.
Compounds:
- NADH (MNXM10; chebi:57945), C21H27N7O14P2, charge -2, SMILES NC(=O)C1=CN([C@@H]2O[C@H](COP(=O)([O-])OP(=O)([O-])OC[C@H]3O[C@@H](N4C=NC5=C4N=CN=C5N)[C@H](O)[C@@H]3O)[C@@H](O)[C@H]2O)C=CC1
- 2,3,5-trichloromaleylacetic acid (MNXM8039; chebi:19297), C6H3Cl3O5, charge 0, SMILES O=C(O)/C(Cl)=C(/Cl)C(=O)C(Cl)C(=O)O
- H(+) (MNXM1; mnx:PROTON), H, charge 1, SMILES [H+]
- 2,4-dichloro-3-oxoadipate(2-) (MNXM34512; chebi:19345), C6H4Cl2O5, charge -2, SMILES O=C([O-])CC(Cl)C(=O)C(Cl)C(=O)[O-]
- chloride (MNXM735978; chebi:17996), Cl, charge -1, SMILES [Cl-]
- NAD(+) (MNXM8; chebi:57540), C21H26N7O14P2, charge -1, SMILES NC(=O)C1=CC=C[N+]([C@@H]2O[C@H](COP(=O)([O-])OP(=O)([O-])OC[C@H]3O[C@@H](N4C=NC5=C4N=CN=C5N)[C@H](O)[C@@H]3O)[C@@H](O)[C@H]2O)=C1
EC numbers: 1.3.1.32 (maleylacetate reductase)

The same reaction in each source database:
- KEGG R09137 (2,4-dichloro-3-oxoadipate:NAD+ oxidoreductase): 2,3,5-Trichloromaleylacetate + 2 NADH + 2 H+ <=> 2,4-Dichloro-3-oxoadipate + 2 NAD+ + Hydrochloric acid
- ModelSEED rxn15999 (2,4-dichloro-3-oxoadipate:NAD+ oxidoreductase; R09137): 2 NADH + H+ + 2,3,5-Trichloromaleylacetate = 2 NAD + Cl- + 2,4-Dichloro-3-oxoadipate
